Epigenetic control of Beta-cell function and failure
Epigenetic control of β-cell function and failure. Diana Bernstein, et al. Diabetes Res Clin Pract. ;123:24-36. PMC5250585, F2

A) TET-assisted active demethylation. The TET enzymes sequentially oxidize methylated cytosines (5mC) into 5-hydroxymethylcytosine, then 5-formylcytosine (5fC) and finally 5-carboxycytosine (5caC). These altered cytosines can then be excised by the thymine DNA glycosylase enzyme (TDG) and replaced with an unmodified cytosine by part of the base-excision repair pathway. B) TET-assisted passive demethylation. The TET enzymes oxidize methylated cytosines into 5hmC, which are a poor substrate for DNMT activity after DNA replication. With each cycle of replication, the methylation status is further diluted.
